Automatic matches of the figure's words to Homo sapiens gene names (unchecked): CGAS, TRAF6, RELB, IRF3, CD4, IFNAR1, IFNAR2, TH, IRF9

Caption: The cGAS-STING pathway. The cytosolic DNA sensor cGAS interacts with exogenous DNA from dying cells, virus, and bacteria, which promotes a conformational change in cGAS to catalyze the formation of cGAMP. The cGAS activation and cGAMP synthase activate protein STING. TBK1 and STING co-phosphate IRF3. Dimerized IRF3 imports to the nucleus to target corresponding genes. IRF3 regulates the expression of IFNB1 in the nucleus. IFNB1 translation in the cytoplasm results in the production of type I IFN, secreting out of cells. Type I IFN stimulates tyrosine kinase-associated receptor and IFNAR1/IFNAR2 heterodimers, which phosphorylates STAT1/STAT2. IRF9 together with phosphorylated dimer STAT/STAT, as a transcriptional factor, transactivates cGAS, developing the positive feedback of cGAS-STING signals. Similarly, mitogen-activated protein kinase 14 and IKK are recruited by activated STING. NIK phosphorylates nuclear factor kappa B subunit 2 (NFKB2/p100) combined with RELB. After degradation of phosphorylated p100 to p52, p52 and REBL form a heterodimer to elicit non-canonical NF-κB signals. For the canonical NF-κB signals, kinase IKK phosphorylates NF-κB inhibitor alpha to recognize proteasomal degradation. Thus, the heterodimer p65/p50 is separated from the IκB/p65/p50 complex to the nucleus, eliciting canonical NF-κB signals. Activation of the cGAS-STING signal pathway induces a series of immune cascades to produce diverse products, including type I IFN, inflammatory cytokines, and chemokines. In an autocrine way, it could promote the maturation, activation, and polarization of macrophages. In a paracrine way, the different cytokines produced by APCs could recruit T lymphocytes and promote their proliferation and differentiation. All the above immune responses participate in the pathogenesis and progression of various diseases. Abbreviations: cGAS, cyclic GMP-AMP synthase; cGAMP, 2′,3′-cyclic GMP-AMP; ER, endoplasmic reticulum; IFN, interferon; IFNAR1, Interferon Alpha And Beta Receptor Subunit 1; IFNAR2, Interferon Alpha And Beta Receptor Subunit 2; IKK, IkB kinase; IFNB1, Interferon Beta 1; IRF, interferon regulatory factor; JAK-STAT, the Janus kinase-signal transducer and activator of transcription; NF-κB, nuclear factor kappa-light-chain-enhancer of activated B cells; STING, stimulator of interferon genes; NIK, NF-κB-inducing kinase; RELB, RELB proto-oncogene; TBK1, TANK-binding kinase 1.
Paper: Activation of Stimulation of Interferon Genes (STING) Signal and Cancer Immunotherapy. Kewang Luo, et al. Molecules. 2022 Jul;27(14):4638. PMC9325158, F1
Pathway figure: Activation of Stimulation of Interferon Genes (STING) Signal and Cancer Immunotherapy
